# transcription antitermination protein NusG (nusG, PA4275)

Organism: Pseudomonas aeruginosa PAO1
Location: Cytoplasmic
General function: RNA metabolic process, regulation of DNA-templated transcription, elongation, regulation of transcription, DNA-templated